Curated chemical-gene interactions, Comparative Toxicogenomics Database
Organism: Didelphidae

Effects on cell and tissue processes:
- the compound results in increased cell cycle, in Kidney Tubules, Proximal, Cell Line (PMID 20113275)
- Rosiglitazone inhibits the reaction [the compound results in increased cell cycle], in Kidney Tubules, Proximal, Cell Line (PMID 20113275)

Compound: Cisplatin (MeSH D002945)
